# Gibberellin A24 <=> Gibberellin A19
KEGG reaction R06331

Equation:
Gibberellin A24 <=> Gibberellin A19

Compounds:
- Gibberellin A19 (C02034, C20H26O6)
- Gibberellin A24 (C11861, C20H26O5)

Substrate-product pairs:
- Gibberellin A19 / Gibberellin A24 (RC01581)

Pathways:
- Diterpenoid biosynthesis (map00904)

Comment:
- GA 13-oxidase, GA13ox
- unclear reaction
